Polyunsaturated fatty acid biosynthesis in Mortierella alpina (Oleaginous fungus) (Mortierella renispora)

Class: Lipid metabolism

Member: Acyl-lipid omega-3 desaturase (cytochrome b5), endoplasmic reticulum, gene MAW3, UniProt Q59J82, EC 1.14.19.25
  a (9Z,12Z)-octadecadienoyl-containing glycerolipid + 2 Fe(II)-[cytochrome b5] + O2 + 2 H(+) = (9Z,12Z,15Z)-octadecatrienoyl-containing glycerolipid + 2 Fe(III)-[cytochrome b5] + 2 H2O [RHEA:46404] PMID:15538555
  Location: Membrane; Multi-pass membrane protein
  Evidence for the pathway: experimental (PMID:15538555)
Member: Delta(12) fatty acid desaturase, UniProt Q9Y8H5, EC 1.14.19.6
  (9Z)-octadecenoyl-CoA + 2 Fe(II)-[cytochrome b5] + O2 + 2 H(+) = (9Z,12Z)-octadecadienoyl-CoA + 2 Fe(III)-[cytochrome b5] + 2 H2O [RHEA:25856] PMID:10215899, PMID:10478922
  (9Z)-hexadecenoyl-CoA + 2 Fe(II)-[cytochrome b5] + O2 + 2 H(+) = (9Z,12Z)-hexadecadienoyl-CoA + 2 Fe(III)-[cytochrome b5] + 2 H2O [RHEA:45096] PMID:10215899, PMID:10478922
  Location: Membrane; Multi-pass membrane protein
